flunisolide
organism not stated, Comparative Toxicogenomics Database, MeSH C007734

Interactions in context:
- AKR1C1 protein results in increased reduction of flunisolide (PMID 21276783)
- AKR1C2 protein results in increased reduction of flunisolide (PMID 21276783)
- AKR1C3 protein results in increased reduction of flunisolide (PMID 21276783)
- AKR1C4 protein results in increased reduction of flunisolide (PMID 21276783)
- flunisolide inhibits the reaction [AKR1C4 protein results in increased reduction of tetralol] (PMID 21276783)
- AKR1D1 protein results in increased reduction of flunisolide (PMID 21276783)
- flunisolide inhibits the reaction [AKR1D1 protein results in increased reduction of Hydrocortisone] (PMID 21276783)
